arginyl-2,'6'-dimethyltyrosyl-lysyl-phenylalaninamide
Mus musculus, Comparative Toxicogenomics Database, MeSH C506540

Arginyl-2,'6'-dimethyltyrosyl-lysyl-phenylalaninamide results in increased expression of mRNA:
- mt-Atp6, mt-Cytb, Ppargc1a, Prdx1, Prdx2, Prdx4, Prdx5, Prdx6 (PMID 21318024)

Arginyl-2,'6'-dimethyltyrosyl-lysyl-phenylalaninamide results in decreased expression of mRNA:
- Foxo1, Grin1 (PMID 21318024)

Interactions in context:
- arginyl-2,'6'-dimethyltyrosyl-lysyl-phenylalaninamide promotes the reaction [Herbicides results in decreased expression of ATP6 mRNA] (PMID 21318024)
- arginyl-2,'6'-dimethyltyrosyl-lysyl-phenylalaninamide promotes the reaction [Picloram results in decreased expression of ATP6 mRNA] (PMID 21318024)
- arginyl-2,'6'-dimethyltyrosyl-lysyl-phenylalaninamide promotes the reaction [triclopyr results in decreased expression of ATP6 mRNA] (PMID 21318024)
- arginyl-2,'6'-dimethyltyrosyl-lysyl-phenylalaninamide inhibits the reaction [Herbicides results in decreased expression of COX1 mRNA] (PMID 21318024)
- arginyl-2,'6'-dimethyltyrosyl-lysyl-phenylalaninamide inhibits the reaction [triclopyr results in decreased expression of COX1 mRNA] (PMID 21318024)
- arginyl-2,'6'-dimethyltyrosyl-lysyl-phenylalaninamide promotes the reaction [Herbicides results in decreased expression of COX1 mRNA] (PMID 21318024)
- arginyl-2,'6'-dimethyltyrosyl-lysyl-phenylalaninamide promotes the reaction [Picloram results in decreased expression of COX1 mRNA] (PMID 21318024)
- arginyl-2,'6'-dimethyltyrosyl-lysyl-phenylalaninamide promotes the reaction [Herbicides results in decreased expression of CYTB mRNA] (PMID 21318024)
- arginyl-2,'6'-dimethyltyrosyl-lysyl-phenylalaninamide promotes the reaction [Picloram results in decreased expression of CYTB mRNA] (PMID 21318024)
- arginyl-2,'6'-dimethyltyrosyl-lysyl-phenylalaninamide promotes the reaction [triclopyr results in decreased expression of CYTB mRNA] (PMID 21318024)
- arginyl-2,'6'-dimethyltyrosyl-lysyl-phenylalaninamide inhibits the reaction [[Arsenic results in increased expression of NOTCH1 protein] which results in increased expression of DLL4 protein] (PMID 32647881)
- arginyl-2,'6'-dimethyltyrosyl-lysyl-phenylalaninamide inhibits the reaction [mono-(2-ethylhexyl)phthalate results in increased phosphorylation of EIF2A protein] (PMID 37979351)
- arginyl-2,'6'-dimethyltyrosyl-lysyl-phenylalaninamide promotes the reaction [Herbicides results in decreased expression of FOXO1 mRNA] (PMID 21318024)
- arginyl-2,'6'-dimethyltyrosyl-lysyl-phenylalaninamide promotes the reaction [Picloram results in decreased expression of FOXO1 mRNA] (PMID 21318024)
- arginyl-2,'6'-dimethyltyrosyl-lysyl-phenylalaninamide promotes the reaction [triclopyr results in decreased expression of FOXO1 mRNA] (PMID 21318024)
- arginyl-2,'6'-dimethyltyrosyl-lysyl-phenylalaninamide inhibits the reaction [Herbicides results in decreased expression of GRIN1 mRNA] (PMID 21318024)
- arginyl-2,'6'-dimethyltyrosyl-lysyl-phenylalaninamide inhibits the reaction [triclopyr results in decreased expression of GRIN1 mRNA] (PMID 21318024)
- arginyl-2,'6'-dimethyltyrosyl-lysyl-phenylalaninamide promotes the reaction [Picloram results in decreased expression of GRIN1 mRNA] (PMID 21318024)
- arginyl-2,'6'-dimethyltyrosyl-lysyl-phenylalaninamide inhibits the reaction [mono-(2-ethylhexyl)phthalate results in increased expression of GRP78 protein] (PMID 37979351)
- arginyl-2,'6'-dimethyltyrosyl-lysyl-phenylalaninamide inhibits the reaction [Herbicides results in decreased expression of ND1 mRNA] (PMID 21318024)
- arginyl-2,'6'-dimethyltyrosyl-lysyl-phenylalaninamide inhibits the reaction [Picloram results in decreased expression of ND1 mRNA] (PMID 21318024)
- arginyl-2,'6'-dimethyltyrosyl-lysyl-phenylalaninamide inhibits the reaction [triclopyr results in decreased expression of ND1 mRNA] (PMID 21318024)
- arginyl-2,'6'-dimethyltyrosyl-lysyl-phenylalaninamide inhibits the reaction [Arsenic results in increased expression of NOTCH1 mRNA] (PMID 32647881)
- arginyl-2,'6'-dimethyltyrosyl-lysyl-phenylalaninamide promotes the reaction [Herbicides results in increased expression of PPARGC1A mRNA] (PMID 21318024)
- arginyl-2,'6'-dimethyltyrosyl-lysyl-phenylalaninamide promotes the reaction [triclopyr results in increased expression of PPARGC1A mRNA] (PMID 21318024)
- arginyl-2,'6'-dimethyltyrosyl-lysyl-phenylalaninamide inhibits the reaction [Herbicides results in decreased expression of PRDX1 mRNA] (PMID 21318024)
- arginyl-2,'6'-dimethyltyrosyl-lysyl-phenylalaninamide inhibits the reaction [Picloram results in decreased expression of PRDX1 mRNA] (PMID 21318024)
- arginyl-2,'6'-dimethyltyrosyl-lysyl-phenylalaninamide promotes the reaction [triclopyr results in increased expression of PRDX1 mRNA] (PMID 21318024)
- arginyl-2,'6'-dimethyltyrosyl-lysyl-phenylalaninamide inhibits the reaction [Herbicides results in decreased expression of PRDX2 mRNA] (PMID 21318024)
- arginyl-2,'6'-dimethyltyrosyl-lysyl-phenylalaninamide inhibits the reaction [Picloram results in decreased expression of PRDX2 mRNA] (PMID 21318024)
- arginyl-2,'6'-dimethyltyrosyl-lysyl-phenylalaninamide promotes the reaction [triclopyr results in increased expression of PRDX2 mRNA] (PMID 21318024)
- arginyl-2,'6'-dimethyltyrosyl-lysyl-phenylalaninamide inhibits the reaction [Herbicides results in decreased expression of PRDX3 mRNA] (PMID 21318024)
- arginyl-2,'6'-dimethyltyrosyl-lysyl-phenylalaninamide inhibits the reaction [Picloram results in decreased expression of PRDX3 mRNA] (PMID 21318024)
- arginyl-2,'6'-dimethyltyrosyl-lysyl-phenylalaninamide promotes the reaction [triclopyr results in increased expression of PRDX3 mRNA] (PMID 21318024)
- [arginyl-2,'6'-dimethyltyrosyl-lysyl-phenylalaninamide co-treated with Herbicides] results in increased expression of PRDX4 mRNA (PMID 21318024)
- [arginyl-2,'6'-dimethyltyrosyl-lysyl-phenylalaninamide co-treated with triclopyr] results in increased expression of PRDX4 mRNA (PMID 21318024)
- arginyl-2,'6'-dimethyltyrosyl-lysyl-phenylalaninamide inhibits the reaction [Herbicides results in decreased expression of PRDX4 mRNA] (PMID 21318024)
- arginyl-2,'6'-dimethyltyrosyl-lysyl-phenylalaninamide inhibits the reaction [Picloram results in decreased expression of PRDX4 mRNA] (PMID 21318024)
- [arginyl-2,'6'-dimethyltyrosyl-lysyl-phenylalaninamide co-treated with Herbicides] results in increased expression of PRDX5 mRNA (PMID 21318024)
- [arginyl-2,'6'-dimethyltyrosyl-lysyl-phenylalaninamide co-treated with triclopyr] results in increased expression of PRDX5 mRNA (PMID 21318024)
- arginyl-2,'6'-dimethyltyrosyl-lysyl-phenylalaninamide inhibits the reaction [Herbicides results in decreased expression of PRDX5 mRNA] (PMID 21318024)
- arginyl-2,'6'-dimethyltyrosyl-lysyl-phenylalaninamide inhibits the reaction [Picloram results in decreased expression of PRDX5 mRNA] (PMID 21318024)
- arginyl-2,'6'-dimethyltyrosyl-lysyl-phenylalaninamide inhibits the reaction [Herbicides results in decreased expression of PRDX6 mRNA] (PMID 21318024)
- arginyl-2,'6'-dimethyltyrosyl-lysyl-phenylalaninamide inhibits the reaction [Picloram results in decreased expression of PRDX6 mRNA] (PMID 21318024)
- Herbicides inhibits the reaction [arginyl-2,'6'-dimethyltyrosyl-lysyl-phenylalaninamide results in increased expression of PRDX6 mRNA] (PMID 21318024)
- triclopyr inhibits the reaction [arginyl-2,'6'-dimethyltyrosyl-lysyl-phenylalaninamide results in increased expression of PRDX6 mRNA] (PMID 21318024)

Effects on cell and tissue processes:
- arginyl-2,'6'-dimethyltyrosyl-lysyl-phenylalaninamide inhibits the reaction [[[Arsenic results in decreased mitochondrion morphogenesis] which affects regulation of extracellular matrix constituent secretion] which results in increased negative regulation of muscle cell differentiation], in Hindlimb, Muscle, Skeletal, Fibroblasts, Mitochondria, Extracellular Matrix (PMID 32647881)
- arginyl-2,'6'-dimethyltyrosyl-lysyl-phenylalaninamide inhibits the reaction [[[[Arsenic results in increased expression of NOTCH1 protein] which results in increased expression of DLL4 protein] which results in increased positive regulation of Notch signaling pathway] which results in increased negative regulation of muscle cell differentiation], in Hindlimb, Muscle, Skeletal, Fibroblasts, Extracellular Matrix (PMID 32647881)
